Ceramide biosynthesis pathways (created by Figdraw 2
Role of dietary and nutritional interventions in ceramide-associated diseases. Shengnan Wang, et al. J Lipid Res. 2025 Jan;66(1). PMC11754522, F1

Ceramide biosynthesis pathways (created by Figdraw 2.0). Ceramides are central to sphingolipid metabolism and can be synthesized through three pathways. The condensation of serine and palmitoyl-CoA initiates the de novo synthesis pathway (blue box). Sphingomyelin can be hydrolyzed to produce ceramide (green box). Ceramide can be hydrolyzed to sphingosine and then reacylated back to ceramide in the salvage pathway (orange box). Alk-SMase, alkaline sphingomyelinase; CDase, ceramidase; CerK, ceramide kinase; CERT, ceramide transfer protein; DES, dihydroceramide desaturase; GBA, glucocerebrosidase; GCase, glucocerebrosidase; GCS, glucosylceramide synthase; SMase, sphingomyelinase; SMS, sphingomyelin synthase; SPHK, sphingosine kinase

Automatic matches of the figure's words to Homo sapiens gene names (unchecked): FAS, CERS5, CERS4, CERS2, CERS1, CERS3, DES, SMS, CERK
